Thermodynamics of the reactions of dihydrofolate reductase (EC 1.5.1.3), NIST TECRDB

5,6,7,8-tetrahydrofolate(aq) + NADP(ox)(aq) = 7,8-dihydrofolate(aq) + NADP(red)(aq)
  87FIE/JOH Method: spectrophotometric.
  - K' 0.049, T 298.15 K, pH 9.8, rating B
5,6,7,8-tetrahydrofolate(aq) + NADP(aq) = 7,8-dihydrofolate(aq) + NADPH(aq)
  Rothman S.W.; Kisliuk R.L.; Langerman N.; J. Biol. Chem.; 248 7845 (1973). Method: calorimetry. Buffer: Tris (0.20 mol dm-3).
  - T 298.15 K, pH 7.4, rating A
5,6,7,8-tetrahydrofolate(aq) + NADP(aq) = 7,8-dihydrofolate(aq) + NADPH(aq)
  Mathews C.K.; Huennenkens F.M.; J. Biol. Chem.; 238 3436 (1963). Method: spectrophotometry. Buffer: Tris (0.1 mol dm-3).
  - K' 6.1E-05, T 298.15 K, pH 7.5, rating B
  - K' 0.00056, T 298.15 K, pH 8.5, rating B
5,6,7,8-tetrahydrofolate(aq) + NADP(aq) = 7,8-dihydrofolate(aq) + NADPH(aq)
  Nixon P.F.; Blakley R.L.; J. Biol. Chem.; 243 4722 (1968). Method: spectrophotometry. Buffer: {Tris (0.050 mol dm-3) + HCl} or phosphate (0.050 mol dm-3).
  - K' 0.00024, T 310.15 K, pH 6.7, rating C
  - K' 0.0012, T 310.15 K, pH 8, rating C
5,6,7,8-tetrahydrofolate(aq) + NADP(aq) = 7,8-dihydrofolate(aq) + NADPH(aq)
  Huennekens F.M.; Biochemistry; 2 151 (1963). Method: spectrophotometry.
  - K' 1.78E-05, T 298.15 K, pH 7, rating C
5,6,7,8-tetrahydrofolate(aq) + NADP(aq) = 7,8-dihydrofolate(aq) + NADPH(aq)
  Nagelschmidt M.; Jaenicke L.; Hoppe-Seyler's Z. Physiol. Chem.; 353 773 (1972). Method: spectrophotometry. Buffer: Tris + HCl (0.4 mol dm-3).
  - K' 0.0005, T 298.15 K, pH 8.2, rating C
2 7,8-dihydrofolate(aq) = folate(aq) + 5,6,7,8-tetrahydrofolate(aq)
  Blakley R.L.; Cocco L.; Biochemistry; 23 2377 (1984). Method: spectrophotometry and HPLC. Buffer: Tris (0.050 mol dm-3) + HCl.
  - K' 19.4, T 295.15 K, pH 7, rating C